Pathway: L-arginine degradation via ADI pathway
Organism: Streptococcus pneumoniae (strain Hungary19A-6)

Class: Amino-acid degradation

Sub-pathway: carbamoyl phosphate from L-arginine
Step 1 of 2: Arginine deiminase, gene arcA (SPH_2340), UniProt B1I9W0, EC 3.5.3.6
  L-arginine + H2O = L-citrulline + NH4(+) [RHEA:19597]
  Location: Cytoplasm
  Evidence for the pathway: by sequence model
Step 2 of 2: Ornithine carbamoyltransferase, gene arcB (SPH_2341), UniProt B1I9W1, EC 2.1.3.3
  carbamoyl phosphate + L-ornithine = L-citrulline + phosphate + H(+) [RHEA:19513]
  Location: Cytoplasm
  Function: Reversibly catalyzes the transfer of the carbamoyl group from carbamoyl phosphate (CP) to the N(epsilon) atom of ornithine (ORN) to produce L-citrulline.
  Evidence for the pathway: by sequence model
